# CueR regulon

Organism: Rhizobium etli CFN 42
Source: RegPrecise 3
Regulator type: Transcription factor
Regulation mode: activator (repressor)
Size: 2 genes in 1 operons
Method: comparative genomics reconstruction; positions are relative to the first gene's start codon

Regulated operons:
Operon copA-cueR
  Site: ACCTTCCAGTTGCTGGAAGGT at -63 (score 5.7)
  copA (RHE_PE00007): Copper-translocating P-type ATPase (EC 3.6.3.4)
  cueR (RHE_PE00006): Copper-responsive transcriptional regulator, MerR family

Biological process: Copper resistance
Effector: Copper ion, (Cu+)
Regulator family: MerR
Regulator locus tag: RHE_PE00006
Regulog: CueR - Rhizobiales
